# KLKB1
Organism: Homo sapiens
Modification: cleavage
Protein name: Plasma kallikrein

Substrates and sites (the sources may list a subunit or partner of the modifying enzyme):
F12: Arg353 [SIGNOR; PMID 28966616]
HGF: Arg424 [SIGNOR; PMID 12372819]; Arg494 [SIGNOR; PMID 12372819]
KNG1: Arg381 [SIGNOR; PMID 28966616]; Arg389 [SIGNOR; PMID 28966616]
MST1: Arg483 [SIGNOR; PMID 10068459]